NRP2 (neuropilin 2)
Signalling relations curated in SPIKE. Organism: Homo sapiens.

Interacts with: ATN1 (Y2H) [PMID 16713569]; PGF (IP) [PMID 16189514]; SEMA3B (IP) [PMID 16189514]